[1-(5-Fluoropentyl)-1H-indol-3-yl](4-methylnaphthalen-1-yl)methanone
KEGG compound C22772
Also called: MAM-2201

Properties:
  Formula: C25H24FNO
  Exact mass: 373.1842
  Mol weight: 373.46

Classification:
  Narcotics and psychotropics in Japan [br08308.html] > Narcotics by Cabinet Order Article 1 (163 substances)

Cross-references:
  CAS: 1354631-24-5
  PubChem: 497620127
